Foxp3: innate immunity interactions
Curated in InnateDB. Organism: Mus musculus.

Nfatc1 physically associates with Foxp3 enhancer (physical association; Foxp3 DNA). chromatin immunoprecipitation assay, T cell, spleen, PMID 22991461
Smad3 physically associates with Foxp3 enhancer (physical association; Foxp3 DNA). chromatin immunoprecipitation assay, T cell, spleen, PMID 22991461